Pathway figure: Effect of Levels of Acetate on the Mevalonate Pathway of Borrelia burgdorferi
Paper: Effect of Levels of Acetate on the Mevalonate Pathway of Borrelia burgdorferi . Tricia A. Van Laar, et al. PLoS One. 2012;7(5):e38171. PMC3364977, F1

Caption: Intracellular levels of acetate contribute to the activation of the Rrp2-RpoN-RpoS pathway leading to the adaptation of B. burgdorferi to vertebrate host-specific conditions and provide the initiating substrate for the mevalonate pathway. It appears that acetate plays a central role in modulating host-specific adaptation to central metabolic functions critical for survival of B. burgdorferi under different environmental conditions. The rate-limiting step of the mevalonate pathway, HMG-CoA reductase (HMGR), is a potential chemotherapeutic target that can be exploited to reduce the survival of B. burgdorferi and hence a reduction in the incidence of Lyme disease. Sequence analysis of members of the MP in B. burgdorferi indicated significant similarity with ORFs of the MP that have been characterized in L. monocytogenes, P. mevalonii and S. aureus () . Based on this analysis, B. burgdorferi appears to possess all open reading frames (ORFs bb0683 to bb0688) necessary for the production of IPP via the mevalonate pathway .
